Caption: Major fermentative pathways to produce the main SCCA and SCALC assembled based on [35,36]. Distinctive pathways are highlighted by colored arrows
Paper: Fermentation-driven interactions of gut microbes with their environment. Alex Berretta, et al. Essays Biochem. 2026 Apr;69(6). PMC13085832, F3
Pathway figure: Major fermentative pathways to produce the main SCCA and SCALC assembled based on [35,36]. Distinctive pathways are highlighted by colored arrows
